# D-tagatose-1,6-bisphosphate aldolase subunit KbaZ (gene KBAZ, UniProt A1AG39, HMDBP13229)

Organism: Escherichia coli APEC O1
Specific function: Component of the tagatose-1,6-bisphosphate aldolase KbaYZ that is required for full activity and stability of the Y subunit. Could have a chaperone-like function for the proper and stable folding of KbaY. When expressed alone, KbaZ does not show any aldolase activity.
Domains: GatZ_KbaZ-like (PF08013)

## Pathways
D-tagatose 6-phosphate degradation; Galactose metabolism (map00052)

## Gene Ontology
Biological process: carbohydrate metabolic process; D-tagatose 6-phosphate catabolic process
Molecular function: catalytic activity

## References
PMID 17293413